Proposed model of Akt/GSK3B‐targeted interventions for neonatal ExPEC meningitis
LY294002 and LiCl Mitigate Neonatal ExPEC Meningitis Through Akt/GSK3β Signaling Modulation. Peicen Zou, et al. Mediators Inflamm. 2026;2026(NA). PMC13140248, F5

Proposed model of Akt/GSK3β‐targeted interventions for neonatal ExPEC meningitis. ExPEC infection elevated Akt phosphorylation at Ser473 (p‐Akt Ser473) and showed a mild decreasing trend in inhibitory phosphorylation of GSK3β at Ser9 (p‐GSK3β Ser9). These changes were accompanied by increased pro‐inflammatory cytokines (IL‐6, IL‐1β, and TNF‐α) and decreased levels of tight‐junction (TJ) proteins (ZO‐1, occludin, and claudin‐5), consistent with blood–brain barrier (BBB) disruption. Treatment with LY294002 (a PI3K/Akt inhibitor) suppressed Akt phosphorylation and attenuated cytokine induction, whereas LiCl increased inhibitory phosphorylation of GSK3β at Ser9 (p‐GSK3β Ser9). Both interventions partially preserved TJ proteins and BBB integrity. Collectively, these findings support that LY294002 and LiCl confer BBB protection and anti‐inflammatory effects through modulation of the Akt/GSK3β pathway at its upstream (Akt) and downstream (GSK3β) nodes, respectively. Dashed arrows indicate that changes in Akt and GSK3β phosphorylation were not fully coupled under infection conditions

Automatic matches of the figure's words to Homo sapiens gene names (unchecked): AKT1, AKT2, AKT3, GSK3A, GSK3B, TNF, IL6, IL1A, IL1B, IL18, TJP1
